Organism: Homo sapiens
Source: miRTarBase
Content: experimentally tested microRNA to target interactions; genes are those of the organism named

Weak evidence from HITS-CLIP, PMID 19536157 (4):
ADI1, RYBP, SDAD1, ZNF619

Weak evidence from HITS-CLIP, PMID 21572407 (3):
MCAM CERCAM SLCO1B3

Weak evidence from HITS-CLIP, PMID 23824327 (8):
APOL6, CDIN1, FFAR4, HYCC2, RIMS4, SLC6A4, SMOC1, TMEM43

Weak evidence from HITS-CLIP, PMID 24906430 (1):
PRKCB

Weak evidence from HITS-CLIP, PMID 27418678 (1):
ACTC1

Weak evidence from PAR-CLIP, HITS-CLIP, PMID 21572407 (1):
- ULK1 (unc-51 like autophagy activating kinase 1)

Weak evidence from PAR-CLIP, PMID 20371350 (35):
ATP13A3, BAAT, BBS10, BCOR, CREBRF, CRK, DDX21, DEGS1, DLC1, DSPP, HAUS8, KIF3A, LCLAT1, LEPROT, LRPAP1, MAP2K1, MATCAP2, MRPL36, MSH6, PPWD1, PRECSIT, RASEF, RRAS2, SIVA1, SLC30A7,
SLC67A2, SON, TMEM98, TNFRSF10A, TNIP2, TWF1, YY1, ZBTB43, ZNF281, ZNF324B

Weak evidence from PAR-CLIP, PMID 21572407 (58):
AIMP1, ATP5MC3, ATXN1, CC2D2A, CEP43, CHAC1, DDX5, DHODH, DNAJC28, EFCAB14, EGLN3, ENPP5, FJX1, FOXJ2, FOXO3, GDF11, GLO1, GTF2B, KLF6, LUZP2, MAT2A, MED17, MKLN1, PDZRN4, PIP4K2C,
PLS1, PRELID1, PTPDC1, PVR, RAB10, RAB34, RAP2C, RCAN2, RGMB, RGPD4, RHOC, RLIM, ROBO1, RPF2, RRN3, SAMD12, SCD, SIGLEC9, SLC25A46, SNRPD3, SNX5, SRSF7, SZRD1, TRAPPC2, TRIM66,
TSPAN3, TTC8, UBE2H, UBXN2A, USP48, ZNF264, ZNF275, ZNF805

Weak evidence from PAR-CLIP, PMID 22012620 (20):
- GDE1 (glycerophosphodiester phosphodiesterase 1)
- SPTLC2 (serine palmitoyltransferase long chain base subunit 2)
- CSE1L (chromosome segregation 1 like)
- ZNF93 (zinc finger protein 93)
- MTPAP (mitochondrial poly(A) polymerase)
- ANKRD28 (ankyrin repeat domain 28)
- CCSAP (centriole, cilia and spindle associated protein)
- U2SURP (U2 snRNP associated SURP domain containing)
- RNASEH1 (ribonuclease H1)
- SPIC (Spi-C transcription factor)
- ETNK1 (ethanolamine kinase 1)
- SOD2 (superoxide dismutase 2)
- ELOVL6 (ELOVL fatty acid elongase 6)
- SNX24 (sorting nexin 24)
- MYORG (myogenesis regulating glycosidase)
- CAPRIN2 (caprin family member 2)
- REST (RE1 silencing transcription factor)
- RPS6KA5 (ribosomal protein S6 kinase A5)
- EFNA5 (ephrin A5)
- TGFBR2 (transforming growth factor beta receptor 2)

Weak evidence from PAR-CLIP, PMID 22100165 (14):
POFUT3, SEM1, TRIM59, EIF2A, FEM1C, TP53INP1, PROX2, LLPH, BAG2, NRIP3, SLC38A1, TSR1, PEX2, STOX2

Weak evidence from PAR-CLIP, PMID 22291592 (2):
- SEMA7A (semaphorin 7A (JohnMiltonHagen blood group))
- ZBTB20 (zinc finger and BTB domain containing 20)

Weak evidence from PAR-CLIP, PMID 23446348 (22):
CALM1, ACTN4, MAPK1, HOXA10, PRKD3, NARS1, ZNF701, FIGN, ACER3, RBM8A, LZIC, BRIX1, ZNF711, SLC24A2, CEP97, CD55, ELK4, SMUG1, NAGK, PFKP, PPIG, PCBP2

Weak evidence from PAR-CLIP, PMID 23592263 (31):
AKAP11, ALG9, ANKRD33B, ATL3, ATXN7L3B, B2M, BZW1, CAPN15, CCND1, CEP120, DUSP2, ERH, FAM107B, GXYLT1, HSPA8, LAPTM4A, PCBP1, PDE4D, PEBP1, PTP4A1, SCARB2, SLC22A23, SLC38A2, SLITRK4, TAF13,
TFAM, TRIP10, ZFHX3, ZFYVE21, ZFYVE26, ZNFX1

Weak evidence from PAR-CLIP, PMID 24398324 (6):
CAPZA1 CDC50B FRAT2 GARIN1A PTPN4 SPPL2A

Weak evidence from PAR-CLIP, PMID 26701625 (1):
- UHMK1 (U2AF homology motif kinase 1)

Weak evidence from PAR-CLIP, PMID 27292025 (5):
CD47, CDKL2, RETSAT, TNS1, TPRA1

microRNA: hsa-miR-5590-3p
